# Solid tumor
KEGG disease H02421
Category: Cancer

Cancers can be classified into two broad types: hematological or solid tumors. There are two main types of solid tumors: carcinomas and sarcomas. Most solid tumors are derived from epithelial cells. Carcinomas are tumors that form in epithelial cells. Neoplastic epithelial cells generate aggressive cancers such as those located in the lung, breast, colon, prostate and ovary. Some cancers of the bladder ureters and kidneys are transitional cell carcinomas. Sarcomas are tumors that start in tissues like a blood vessel, bone, fat tissue, ligament, lymph vessel, muscle or tendon. Examples are given as follows: osteosarcoma, chondrosarcoma, rhabdomyosarcoma, leiomyosarcoma and so on.

Drugs:
- Dactinomycin
- Larotrectinib sulfate (NTRK gene fusion positive)
- Entrectinib (NTRK gene fusion positive)
- Trastuzumab deruxtecan (HER2 positive IHC 3+)
- Pembrolizumab (TMB-H)

Subgroups:
- Melanoma
- Cholangiocarcinoma
- Gastrotintestinal stromal tumor
- Non-small cell lung cancer
- Glioma
- Thyroid cancer
- Colorectal cancer
- Ewing sarcoma
- Osteosarcoma
- Rhabdomyosarcoma
- Kaposi sarcoma
- Myxoid liposarcoma
- Synovial sarcoma
- Alveolar soft part sarcoma
- Clear cell sarcoma of soft tissue
- Extraskeletal myxoid chondrosarcoma
- Hepatic angiosarcoma
- Angiosarcoma
- Head and neck cancer
- Pancreatic cancer
